Proposed mechanisms of protective role of TRB3 in diabetic kidney disease
Tribbles Homolog 3 Attenuates Mammalian Target of Rapamycin Complex-2 Signaling and Inflammation in the Diabetic Kidney. Emily Borsting, et al. J Am Soc Nephrol. 2014 Sep;25(9):2067-2078. PMC4147976, F8

Proposed mechanisms of protective role of TRB3 in diabetic kidney disease. The diabetic milieu activates the ER stress pathway, including protein kinase RNA–like ER kinase (PERK). PERK phosphorylates eukaryotic translation initiation factor-α to inhibit protein translation with selective translation of ATF4, which induces expression of CHOP and drives TRB3 expression. We demonstrate that in kidney cells TRB3 binds to Rictor and mTORC2 to inhibit phosphorylation of pAKTSer473, which can reduce inflammatory gene expression, including IL-6, MCP-1, and Lcn2/Ngal. ROS, reactive oxygen species.
